Escherichia_coli_MG1655_HMOs (BioModels MODEL2405300001): Atrazine degradation
Organism: Escherichia coli
1 reaction and 2 genes.
The model assigns no subsystems; reactions are grouped by the KEGG pathway of their KEGG reaction, so a group may be only a fragment of its pathway.

1. Allophanate hydrolase (ALPHNH), EC 3.5.1.54
   Allophanate + H2O + 3 H+ => 2 CO2 + 2 Ammonium  (cytosol)
   Genes: NP_415239.1 or NP_415240.1 or (NP_415239.1 and NP_415240.1)

Genes: NP_415239.1, NP_415240.1